Relations of Homo sapiens alpha-Fuc-(1->2)-[alpha-Fuc-(1->2)-beta-Gal-(1->3)-alpha-GalNAc-(1->3)]-beta-Gal-(1->4)-beta-GlcNAc-(1->3)-beta-Gal-(1->4)-beta-Glc-(1<->1')-Cer in Recon X, through Pathway Commons
Pathway Commons derived these pairs by rule from the database's reactions. Any PMIDs belong to those reactions, and may not test the pair.

alpha-Fuc-(1->2)-[alpha-Fuc-(1->2)-beta-Gal-(1->3)-alpha-GalNAc-(1->3)]-beta-Gal-(1->4)-beta-GlcNAc-(1->3)-beta-Gal-(1->4)-beta-Glc-(1<->1')-Cer is produced from GDP-L-fucose(2-) [PMID 2118655]; alpha-D-GalNAc-(1->3)-[alpha-L-Fuc-(1->2)]-beta-D-Gal-(1->3)-beta-D-GlcNAc-(1->3)-alpha-D-Gal-(1->4)-beta-D-Gal-(1->4)-beta-D-Glc-(1->1')-Cer [PMID 2118655].
alpha-Fuc-(1->2)-[alpha-Fuc-(1->2)-beta-Gal-(1->3)-alpha-GalNAc-(1->3)]-beta-Gal-(1->4)-beta-GlcNAc-(1->3)-beta-Gal-(1->4)-beta-Glc-(1<->1')-Cer is used to produce UDP(3-) [PMID 2121736, 11421346, 12198488]; alpha-GalNAc-(1->3)-[alpha-Fuc-(1->2)]-beta-Gal-(1->3)-alpha-GalNAc-(1->3)-[alpha-Fuc-(1->2)]-beta-Gal-(1->4)-beta-GlcNAc-(1->3)-beta-Gal-(1->4)-beta-Glc-(1->1')-Cer [PMID 2121736, 11421346, 12198488].
alpha-Fuc-(1->2)-[alpha-Fuc-(1->2)-beta-Gal-(1->3)-alpha-GalNAc-(1->3)]-beta-Gal-(1->4)-beta-GlcNAc-(1->3)-beta-Gal-(1->4)-beta-Glc-(1<->1')-Cer reacts with UDP-N-acetyl-D-galactosamine(2-) [PMID 2121736, 11421346, 12198488].